Regulon: pepA regulon
Organism: Escherichia coli K-12 MG1655
Source: CoryneRegNet 7
Regulator gene: b4260, aminopeptidase A/I

Repressed targets (3):
- pepA (b4260), aminopeptidase A/I: site AAACAAGCTAAAATCCTGCAAAAGACG, experimental (RegulonDB)
Operon starting at b0032
  - carB (b0033), carbamoyl-phosphate synthetase large subunit: experimental (RegulonDB)
  - carA (b0032), carbamoyl-phosphate synthetase small subunit: site ATTTGGTCCACTTTTTTCTGCTCGTTT and TAATGCCTGTAAAACATGCATGAGCCA, experimental (RegulonDB)
